MNXR105430: Active transport

Reaction: glycochenodeoxycholate [side 1] + Lepidimoide [side 1] = glycochenodeoxycholate [side 2] + Lepidimoide [side 2]
Mass and charge balanced. Transport between compartments.
Compounds:
- glycochenodeoxycholate (MNXM732862; chebi:36252), C26H42NO5, charge -1, SMILES C[C@H](CCC(=O)NCC(=O)[O-])[C@H]1CC[C@H]2[C@@H]3[C@H](O)C[C@@H]4C[C@H](O)CC[C@]4(C)[C@H]3CC[C@]12C
- Lepidimoide (MNXM740590; biggM:HC01787), C12H17NaO10, charge 0, SMILES C[C@@H]1OC(O)[C@H](O[C@H]2OC(C(=O)[O-])=C[C@H](O)[C@H]2O)[C@H](O)[C@H]1O.[Na+]

The same reaction in each source database:
- BiGG r1027 (Active transport): Chenodeoxyglycocholate [cytosol] + Lepidimoide [cytosol] = Chenodeoxyglycocholate [extracellular] + Lepidimoide [extracellular]
